Pathway figure: CD36 contributes to inflammation and impaired insulin signalling in adipocytes and macrophages
Paper: A CD36-dependent pathway enhances macrophage and adipose tissue inflammation and impairs insulin signalling. David J. Kennedy, et al. Cardiovasc Res. 2011 Feb 15;89(3):604-613. PMC3028977, Figure 6
Automatic matches of the figure's words to Homo sapiens gene names (unchecked): CD36, FYN, LYN
